Data on one enzyme class from the literature (BRENDA) (part 4 of 12)
Reaction: palmitoyl-CoA + L-carnitine = CoA + L-palmitoylcarnitine

Inhibitors (-):
- CPT I, 2 independent binding sites for acyl-CoA inhibitors and regulation of fatty acid oxidation, the malonyl-CoA site is located on the cytoplasmic face of the outer mitochondrial membrane, the site for monocarboxylic acids and free CoA is located in the mitochondrial intermembrane space; Rattus norvegicus [Kashfi 1994]
- L-CPT I behaves like a natural chimera of M-CPT I and L-CPT I due to malonyl-CoA sensitivity and Km values compared to the enzymes of other organisms; Sus scrofa [Nicot 2001]
- different sites of inhibition of carnitine palmitoyltransferase by malonyl-CoA, acetyl-CoA and CoA; Homo sapiens [Zierz 1987]
- enzyme inhibitors are used to shift the heart's reliance away from fatty acid oxidation to glucose as energy source to increase cardiac efficiency, overview; Homo sapiens [Kuhajda 2007]
- no inhibition by choline, hemiacetylcarnitinium; Rattus norvegicus [Gandour 1988]
- physiological role of malonyl-CoA in the heart; Homo sapiens, Rattus norvegicus [Eaton 2001]
- 11-trimethylamino-undecanoyl-DL-carnitine; Bos taurus [Ramsay 1987]
- 2-[5(4-chlorophenyl)pentyl]-oxirane-2-carboxyl-CoA; Bos taurus [Ramsay 1987]
- 2-bromoacetyl-CoA; Bos taurus [Ramsay 1987]
- 2-bromopalmitoyl-CoA; Bos taurus, Rattus norvegicus [Ramsay 1987, Brady 1987]
- 2-bromopalmitoyl-CoA (irreversible); Bos taurus [Derrick 1986]
- 2-bromopalmitoyl-CoA (irreversible; with addition of carnitine); Rattus norvegicus [Declercq 1987]
- 2-bromopalmitoyl-CoA (no inhibition); Rattus norvegicus [Miyazawa 1983]
- 2-bromopalmitoyl-CoA (with addition of carnitine); Homo sapiens [Ramsay 1991]
- 4-hydroxy phenylglyoxylate (CPT I, greatly reduced inhibition of protease treated enzyme); Rattus norvegicus [Kashfi 1994]
- acetyl-CoA; Homo sapiens, Rattus norvegicus [Zierz 1987, McCormick 1983b]
- acetyl-CoA (CPT I, inhibition is not affected by proteinase treatment); Rattus norvegicus [Kashfi 1994]
- arachidonic acid (the enzymatic activity significantly declines by treatment with 0.1 mM for 1 h); Homo sapiens [Setoyama 2013]
- Bile acids (e.g. in cholestatic rats); Rattus norvegicus [Sekas 1992]
- bromoacetyl-CoA; Bos taurus [Ramsay 1987]
- C75-CoA (potent competitive inhibition, IC50: 0.00025 mM in INS(832/13) cells, IC50: 0.00046 in L6E9 myotubes, binds tightly but reversibly to CPT I, C75 applied in vivo is transformed to C75-CoA and inhibits fatty acid oxidation, e.g. in pancreatic INS(823/13), muscle L6E9, or kidney HEK293 cell lines, inhibition mechanism, overview, molecular model of docking of C75-CoA to L-CPT I); Homo sapiens [Bentebibel 2006]
- C75-CoA (potent competitive inhibition, IC50: 0.0007 mM in liver, IC50: 0.00004 in muscle, IC50: 0.00024 mM recombinant isozyme L-CPT I, IC50: 0.00036 recombinant isozyme M-CPT I, binds tightly but reversibly to CPT I, C75 applied in vivo is transformed to C75-CoA and inhibits fatty acid oxidation, inhibition mechanism, overview, molecular model of docking of C75-CoA to L-CPT I); Rattus norvegicus [Bentebibel 2006]
- C75-CoA (potent competitive inhibition, binds tightly but reversibly to CPT I, C75 applied in vivo is transformed to C75-CoA and inhibits fatty acid oxidation, a single intraperitoneal injection of C75 in mice produced short-term inhibition of CPT I activity in mitochondria from the liver, soleus, and pancreas, inhibition mechanism, overview); Mus musculus [Bentebibel 2006]
- cardiolipin (inhibits conversion of palmitoylcarnitine to palmitoyl-CoA, stimulates palmitoylcarnitine formation); Rattus norvegicus [Pande 1986]
- carnitine (CPT I, slightly); Rattus norvegicus [Kashfi 1994]
- chenodeoxycholic acid (competitive to carnitine); Rattus norvegicus [Sekas 1992]
- cholate (only CPTo); Rattus norvegicus [Murthy 1987]
- CoA; Homo sapiens [Zierz 1987]
- CoA (CPT I, inhibition is not affected by proteinase treatment); Rattus norvegicus [Kashfi 1994]
- CoA esters of certain oxirane carboxylic acids (irreversible, CPT I but not CPT II); Homo sapiens, Mus musculus, Platyrrhini, Rattus norvegicus [Woeltje 1990b]
- deoxycarnitine; Bos taurus [Derrick 1986]
- diethyl dicarbonate (CPT II, strong, linear pseudo-first order kinetic, modification of a histidine residue, reversible by hydroxylamine, decanoyl-CoA and L-carnitine); Bos taurus [Nic a'Bhaird 1998]
- Digitonin (CPTo and slightly CPTi); Rattus norvegicus [Murthy 1987]
- dinitrophenyl analogue of etomoxir (i.e. 2[6-(4-chlorophenoxy)hexyl]oxirane-2-carboxylic acid, DNP-Et, specific inhibitor for liver L-CPT I, identical with the small isoform of heart CPT I, complete inhibition of L-CPT I, but not M-CPT I); Rattus norvegicus [Weis 1994]
- etomoxir; Homo sapiens [Kuhajda 2007]
- etomoxir (etomoxir is a racemate of two optically active phenoxyalkyloxirane carboxylic acid ethyl esters, of which only the (+), but not the (-)-enantiomer, inhibits CPT-I); Homo sapiens [Ratheiser 1991]
- etomoxir (high concentrations of etomoxir (200 microM) have an off-target effect of inhibiting complex I of the electron transport chain. When fatty acid oxidation is reduced approximately 90% by low concentrations of etomoxir, the proliferation rate of various cancer cells is unaffected); Homo sapiens [Yao 2018]
- etomoxir (regional differences in brain fatty acid oxidation may be blocked by irreversible CPT1a inhibitor etomoxir; regional differences in brain fatty acid oxidation may be blocked by irreversible CPT1a inhibitor etomoxir); Rattus norvegicus [Jernberg 2017]
- etomoxir-CoA (CPTo); Rattus norvegicus [Murthy 1990a]
- etomoxiryl-CoA; Mus musculus [Bentebibel 2006]
- etomoxiryl-CoA (IC50: 0.00025 mM in liver, IC50: 0.000015 in muscle, IC50: 0.0041 mM recombinant isozyme L-CPT I, IC50: 0.0031 recombinant isozyme M-CPT I); Rattus norvegicus [Bentebibel 2006]
- etomoxiryl-CoA (IC50: 0.00121 mM in INS(832/13) cells, IC50: 0.00287 in L6E9 myotubes); Homo sapiens [Bentebibel 2006]
- gamma-linolenic acid (inhibits CPT I in vivo and reduces malonyl-CoA sensitivity, decreases affinity for 16:0 acyl-CoA substrate); Rattus norvegicus [Colquhoun 2002]
- H2O2 (the enzymatic activity significantly and reversibly declines by 1 mM H2O2); Homo sapiens [Setoyama 2013]
- Hemipalmitoylcarnitinium bromide (CPT I, strong, active-site-directed, inhibition not altered by protease treatment; i.e. HPC, 2S,6R:2R,6S-6-carboxymethyl-2-hydroxy-2-pentadecyl-4,4-dimethylmorpholinium bromide); Rattus norvegicus [Kashfi 1994]
- Hemipalmitoylcarnitinium bromide (competitve to palmitoyl-carnitine in the reverse reaction; i.e. HPC, 2S,6R:2R,6S-6-carboxymethyl-2-hydroxy-2-pentadecyl-4,4-dimethylmorpholinium bromide); Rattus norvegicus [Gandour 1988]
- L-aminocarnitine (ability to act as substrate or inhibitor of CPT is dependent on the nature of CPT and on the chain length of the acyl-CoA cosubstrate); Rattus norvegicus [Murthy 1990b]
- L-aminocarnitine (inhibition of CPT II not CPT I); Homo sapiens [Hertel 1999]
- L-palmitoylcarnitine (competitive product inhibition); Rattus norvegicus [Gandour 1988]
- L-sulfocarnitine (ability to act as substrate or inhibitor of CPT is dependent on the nature of CPT and on the chain length of the acyl-CoA cosubstrate); Rattus norvegicus [Murthy 1990b]
- malonyl CoA (a physiological CPT1 inhibitor); Homo sapiens [Setoyama 2013]
- malonyl-CoA; Bos taurus, Rattus norvegicus, Homo sapiens, Mus musculus, Oncorhynchus mykiss, Macrobrachium borellii, Sus scrofa, Drosophila melanogaster [Ramsay 1987, Miyazawa 1983, Murthy 1987, Ramsay 1991, Saggerson 1982, Wolfgang 2006, Morash 2008, Sadana 2007, Yamazaki 2008, Akkaoui 2009, Lavarias 2009, Morash 2009, Relat 2009, Zammit 2008, Price 2010, Xi 2008, Sharma 2010, Lin 2010]
- malonyl-CoA (CPT I); Ovis aries, Cavia porcellus, Rattus norvegicus [Brindle 1985a, Brindle 1985b, Paulson 1984]
- malonyl-CoA (CPT I, sensitivity is reduced in vivo during gamma-linolenic acid treatment; membrane or micelle composition and properties influence the sensitivity of CPT I to inhibition); Rattus norvegicus [Colquhoun 2002]
- malonyl-CoA (CPT I; CPT I catalytic activity and malonyl-CoA sensitivity is located on 1 single polypeptide; CPT II not inhibited; recombinant CPT I is highly sensitive, recombinant CPT II not); Rattus norvegicus [De Vries 1997]
- malonyl-CoA (CPT I; CPT I, inhibition depends on age; inhibition is temperature dependent; regulatory role in vivo); Sus scrofa [Schmidt 1998]
- malonyl-CoA (CPT I; CPT II not inhibited; regulatory role in vivo); Homo sapiens [Hertel 1999]
- malonyl-CoA (CPT I; CPT II not inhibited; reversible inhibition); Homo sapiens, Mus musculus, Platyrrhini, Rattus norvegicus [Woeltje 1990b]
- malonyl-CoA (CPT I; inhibition is very pH-dependent: malonyl-CoA concentrations causing 50% inhibition at pH 6.0, 6.5, 7.0, 7.5 and 8.0 are 0.00004, 0.001, 0.009, 0.04 and 0.2 mM, respectively); Rattus norvegicus [Stephens 1983]
- malonyl-CoA (CPT I; isoforms L-CPT I and M-CPT I); Homo sapiens, Mus musculus, Rattus norvegicus [Brown 1997]
- malonyl-CoA (CPT I; membrane or micelle composition and properties influence the sensitivity of CPT I to inhibition; regulatory role in vivo); Rattus norvegicus [McGarry 2000]
- malonyl-CoA (CPT I; regulatory role in vivo); Ovis aries, Rattus norvegicus [Brindle 1985b]
- malonyl-CoA (CPT II not inhibited; CPT I, native and reconstituted in phospholipid micelles); Homo sapiens [Zhu 1997]
- malonyl-CoA (CPT II not inhibited; mitochondrial isozyme CPT I, sensitivity against malonyl-CoA is mediated by a 86 kDa malonyl-CoA binding protein complexed with CPT and other proteins of the beta-oxidation, detergent and salt sensitive); Bos taurus [Kerner 1990]
- malonyl-CoA (CPTo); Rattus norvegicus [Murthy 1990a]
- malonyl-CoA (Glu3, Leu23, and Ser24 in M-CPTI are important for malonyl-CoA inhibition and binding but not for calalysis. IC50: 0.00007 mM for wild-type enzyme, 0.01 mM for mutant enzyme E3A, 0.00015 for mutant enzyme H5A, 0.01 mM for mutant enzyme E3A/V19A/L23A/S24A, 0.0068 mM for mutant enzyme E3A/H5A/V19A/L23A/S24A); Homo sapiens [Zhu 2003]
- malonyl-CoA (IC50 for wild-type L-CPT-1 is 0.0298 mM; IC50 for wild-type M-CPT-1 is 0.010 mM); Ovis aries [Price 2003]
- malonyl-CoA (IC50: 0.0005 mM for the recombinant wild-type enzyme, IC50: 0.00052 mM for the recombinant revertant A305C, IC50 values of recombinant mutant isozymes M-CPT I, overview); Homo sapiens [Liu 2005]
- malonyl-CoA (IC50: 0.00339 mM for wild-type enzyme, 0.00021 mM for mutant enzyme E590A, 0.00039 mM for mutant enzyme E590Q, 0.00025 mM for mutant enzyme E590K); Rattus norvegicus [Napal 2003]
- malonyl-CoA (IC50: 0.0073 mM for the recombinant wild-type isozyme CPT1A, IC50: 0.0384 mM for CPT1A mutant R243T, IC50 values of other mutants, overview, determination of two binding sites, the A site and the O site, the latter involved residue Arg243, binding structure, interactions between N- and C-terminal residues are involved in malonyl-CoA binding to the A site, isozyme CPT1A in malonyl-CoA molecular docking, overview); Homo sapiens [Lopez-Vinas 2007]
- malonyl-CoA (IC50: 0.0123 for wild-type enzyme, 0.015 mM for mutant enzyme T314S, 0.0087 mM for mutant enzyme N464D, 0.0395 mM for mutant enzyme A478G, 0.0275 mM for mutant enzyme C608A, 0.319 mM for mutant enzyme M593 mM, 0.155 mM for mutant enzyme M593A, 0.22 mM for mutant enzyme M593E); Rattus norvegicus [Morillas 2003]
- malonyl-CoA (IC50: 906 nM); Sus scrofa [Relat 2004]
- malonyl-CoA (L-CPT I); Sus scrofa [Nicot 2001]
- malonyl-CoA (L-CPT I, recombinant enzyme from Saccharomyces cerevisiae is inhibited only in intact mitochondria, not as solubilized enzyme); Rattus norvegicus [Prip-Buus 1998]
- malonyl-CoA (Triton X-100 protects); Homo sapiens [Zierz 1987]
- malonyl-CoA (a malonyl-CoA insensitive enzyme and a malonyl-CoA sensitive enzyme); Rattus norvegicus [Lund 1987]
- malonyl-CoA (a malonyl-CoA insensitive enzyme and a malonyl-CoA sensitive enzyme; enzyme from liver mitochondrial inner membrane becomes inhibitable by malonyl-CoA if reconstituted with outer membrane malonyl-CoA binding protein; mitochondrial isozyme CPT I, sensitivity against malonyl-CoA is mediated by a 86 kDa malonyl-CoA binding protein complexed with CPT and other proteins of the beta-oxidation, detergent and salt sensitive; no inhibition); Rattus norvegicus [Ghadiminejad 1990]
- malonyl-CoA (allosteric inhibition); Homo sapiens, Mus musculus, Rattus norvegicus [Bentebibel 2006]
- malonyl-CoA (benzyl alcohol, isoamyl alcohol and 2-(2-methoxyethoxy)ethyl-8-(cis-2-n-octylpropyl)octanoate decrease the ability of malonyl-CoA to inhibit CPT I; inhibition is temperature dependent); Rattus norvegicus [Kolodziej 1990]
- malonyl-CoA (complete inhibition at 0.05 mM; complete inhibition at 0.05 mM; complete inhibition at 0.05 mM; complete inhibition at 0.05 mM); Tachysurus fulvidraco [Zheng 2013]
- malonyl-CoA (differences in sensitivity of hepatic and heart enzyme); Rattus norvegicus [Cook 1984]
- malonyl-CoA (differences in sensitivity of hepatic and heart enzyme; inhibits CPT I not CPT II; isoforms L-CPT I and M-CPT I); Rattus norvegicus [Eaton 2001]
- malonyl-CoA (has a regulatory role in vivo); Homo sapiens, Rattus norvegicus [Kuhajda 2007]
- malonyl-CoA (inhibition is pH-dependent; inhibition is temperature dependent); Rattus norvegicus [Singh 1995]
- malonyl-CoA (inhibition of isoform L-CPT I is increased by 2[6-(4-chlorophenoxy)hexyl]oxirane-2-carboxylic acid); Rattus norvegicus [Weis 1994]
- malonyl-CoA (inhibition of soluble peroxisomal form, no inhibition of enzyme from inner mitochondrial membrane); Bos taurus [Ramsay 1988]
- malonyl-CoA (inhibits CPT I not CPT II; isoforms L-CPT I and M-CPT I); Homo sapiens [Eaton 2001]
- malonyl-CoA (inhibits CPT I not CPT II; regulatory role in vivo); Pisum sativum [Masterson 2000]
- malonyl-CoA (mitochondrial isozyme CPT I, sensitivity against malonyl-CoA is mediated by a 86 kDa malonyl-CoA binding protein complexed with CPT and other proteins of the beta-oxidation, detergent and salt sensitive); Rattus norvegicus [Chung 1992]
- malonyl-CoA (mitochondrial isozyme CPT I, sensitivity against malonyl-CoA is mediated by a 86 kDa malonyl-CoA binding protein complexed with CPT and other proteins of the beta-oxidation, detergent and salt sensitive; regulatory role in vivo); Rattus norvegicus [Woldegiorgis 1992]
- malonyl-CoA (no inhibition); Bos taurus, Homo sapiens [Fiol 1984, Finocchiaro 1990]
- malonyl-CoA (overview: recombinant chimeric proteins of L-CPT I and M-CPT I); Rattus norvegicus [Jackson 2000]
- malonyl-CoA (partial proteolysis of CPT I greatly diminishes the inhibitory effect); Rattus norvegicus [Kashfi 1994]
- malonyl-CoA (phosphorylation of the CKII site in the C-terminal end of CPT-I leads to decreased malonyl-CoA sensitivity); Rattus norvegicus [Kerner 2004]
- malonyl-CoA (reversible inhibition); Rattus norvegicus [Declercq 1987]
- malonyl-CoA (sensitivity to inhibition of deletion and chimeric L-CPT I mutants); Rattus norvegicus, Sus scrofa [Nicot 2002]
- malonyl-CoA (similar inhibition of wild-type CPT I and mutants A381D and H473A); Rattus norvegicus [Morillas 2001]
- malonyl-CoA (the activity of CPT I is largely controlled by cytosolic levels of its biological inhibitor malonyl-CoA, being a key regulator of fatty acid partitioning in skeletal muscle by virtue of its ability to inhibit CPT I); Homo sapiens [Bruce 2007]
- methylmalonyl-CoA (CPT I); Ovis aries [Brindle 1985a]
- methylmalonyl-CoA (inhibits sheep liver CPT I, no inhibition of rat liver and guinea-pig liver mitochondrial CPT I); Cavia porcellus, Ovis aries, Rattus norvegicus [Brindle 1985b]
- methylmalonyl-CoA (partial proteolysis of CPT I slightly diminishes the inhibitory effect); Rattus norvegicus [Kashfi 1994]
- nagarse (mitochondria, malonyl-CoA protects); Rattus norvegicus [Kashfi 1991]
- octyl glucoside (complete loss of CPT I activity, no loss of CPT II activity); Homo sapiens, Mus musculus, Platyrrhini, Rattus norvegicus [Woeltje 1990b]
- octyl glucoside (only CPTo); Rattus norvegicus [Murthy 1987]
- octyl glucoside (with octanoyl-CoA as substrate, competitive); Bos taurus [Fiol 1988]
- octyl-glucoside; Bos taurus [Fiol 1988]
- oxfenicine; Homo sapiens, Rattus norvegicus [Kuhajda 2007, Okere 2007]
- palmitoyl-CoA (CPT I, slightly); Rattus norvegicus [Kashfi 1994]
- palmitoyl-CoA (product inhibition, reverse reaction); Rattus norvegicus [Pande 1986]
- palmitoyl-CoA (substrate inhibition); Rattus norvegicus [McCormick 1983a, Woldegiorgis 1985]
- palmitoyl-CoA (thermally destabilizes bith wild-type and mutant S113L); Homo sapiens [Motlagh 2016]
- palmitoylcarnitine; Rattus norvegicus [Gandour 1988]
- Palmitoylcholine (competitive in the forward reaction to both substrates); Rattus norvegicus [Gandour 1988]
- phosphatidylcholine; Rattus norvegicus [Pande 1986]
- propionyl-CoA (CPT I, inhibition is not affected by proteinase treatment); Rattus norvegicus [Kashfi 1994]
- Ro 25-0187 (CPT I, strong, inhibitory effect is drastically reduced by protease treatment of outer mitochondrial membrane; malonyl-CoA analogue); Rattus norvegicus [Kashfi 1994]
- rotenone (the enzymatic activity significantly declines by treatment with 0.001 mM for 2 h); Homo sapiens [Setoyama 2013]
- S-(4-bromo-2,3-dioxobutyl)-CoA (inhibition of malonyl-CoA sensitive enzyme, malonyl-CoA insensitive enzyme is not inhibited); Rattus norvegicus [Lund 1987]

Enzyme: EC 2.3.1.21: carnitine O-palmitoyltransferase.

References:
[Morillas 2001] Morillas, M.; Gomez-Puertas, P.; Roca, R.; Serra, D.; Asins, G.; Valencia, A.; Hegardt, F.G. Structural model of the catalytic core of carnitine palmitoyltransferase I and carnitine octanoyltransferase (COT). Mutation of CPT 1 histidine 473 and alanine 381 and COT alanine 238 impairs the catalytic activity (2001), J. Biol. Chem., 276, 45001-45008.
[Fiol 1984] Fiol, C.J.; Bieber, L.L. Sigmoid kinetics of purified beef heart mitochondrial carnitine palmitoyltransferase. Effect of pH and malonyl-CoA (1984), J. Biol. Chem., 259, 13084-13088.
[Derrick 1986] Derrick, J.P.; Tubbs, P.K.; Ramsay, R.R. Purification and properties of an easily solubilized L-carnitine palmitoyltransferase from beef liver mitochondria (1986), Biochem. Soc. Trans., 14, 698.
[Sekas 1992] Sekas, G.; Paul, H.S. Inhibition of carnitine acyltransferase activities by bile acids in rat liver peroxisomes (1992), Biochim. Biophys. Acta, 1125, 396-402.
[Ramsay 1988] Ramsay, R.R. The soluble carnitine palmitoyltransferase from bovine liver. A comparison with the enzymes from peroxisomes and from the mitochondrial inner membrane (1988), Biochem. J., 249, 239-245.
[Ramsay 1987] Ramsay, R.R.; Derrick, J.P.; Friend, A.S.; Tubbs, P.K. Purification and properties of the soluble carnitine palmitoyltransferase from bovine liver mitochondria (1987), Biochem. J., 244, 271-278.
[Miyazawa 1983] Miyazawa, S.; Ozaka, H.; Osumi, T.; Hashiomoto, T. Purification and properties of carnitine octanoyltransferase and carnitine palmitoyltransferase from rat liver (1983), J. Biochem., 94, 529-542.
[Fiol 1988] Fiol, C.J.; Bieber, L.L. Effects of octylglucoside and Triton X-100 on the kinetics and specificity of carnitine palmitoyltransferase (1988), Lipids, 23, 120-125.
[Brindle 1985a] Brindle, N.P.J.; Zammit, V.A.; Pogson, C.I. Inhibition of sheep liver carnitine palmitoyltransferase by methylmalonyl-CoA (1985), Biochem. Soc. Trans., 13, 880-881.
[Zierz 1987] Zierz, S.; Engel, A.G. Different sites of inhibition of carnitine palmitoyltransferase by malonyl-CoA, and by acetyl-CoA and CoA, in human skeletal muscle (1987), Biochem. J., 245, 205-209.
[Murthy 1987] Murthy, M.S.R.; Pande, S.V. Some differences in the properties of carnitine palmitoyltransferase activities of the mitochondrial outer and inner membranes (1987), Biochem. J., 248, 727-733.
[Murthy 1990a] Murthy, M.S.R.; Pande, S.V. Characterization of a solubilized malonyl-CoA-sensitive carnitine palmitoyltransferase from the mitochondrial outer membrane as a protein distinct from the malonyl-CoA-insensitive carnitine palmitoyltransferase of the inner membrane (1990), Biochem. J., 268, 599-604.
[Kolodziej 1990] Kolodziej, M.P.; Zammit, V.A. Sensitivity of inhibition of rat liver mitochondrial outer-membrane carnitine palmitoyltransferase by malonyl-CoA to chemical- and temperature-induced changes in membrane fluidity (1990), Biochem. J., 272, 421-425.
[Ramsay 1991] Ramsay, R.R.; Mancinelli, G.; Arduini, A. Carnitine palmitoyltransferase in human erythrocyte membrane. Properties and malonyl-CoA sensitivity (1991), Biochem. J., 275, 685-688.
[Chung 1992] Chung, C.H.; Woldegiorgis, G.; Dai, G.; Shrago, E.; Bieber, L.L. Conferral of malonyl coenzyme A sensitivity to purified rat heart mitochondrial carnitine palmitoyltransferase (1992), Biochemistry, 31, 9777-9783.
[Kerner 1990] Kerner, J.; Bieber, L. Isolation of a malonyl-CoA-sensitive CPT/beta-oxidation enzyme complex from heart mitochondria (1990), Biochemistry, 29, 4326-4334.
[Ghadiminejad 1990] Ghadiminejad, I.; Saggerson, E.D. Carnitine palmitoyltransferase (CPT2) from liver mitochondrial inner membrane becomes inhibitable by malonyl-CoA if reconstituted with outer membrane malonyl-CoA binding protein (1990), FEBS Lett., 269, 406-408.
[Woldegiorgis 1992] Woldegiorgis, G.; Fibich, B.; Contreras, L.; Shrago, E. Restoration of malonyl-CoA sensitivity of soluble rat liver mitochondria carnitine palmitoyltransferase by reconstitution with a partially purified malonyl-CoA binding protein (1992), Arch. Biochem. Biophys., 295, 348-351.
[Murthy 1990b] Murthy, M.S.R.; Ramsay, R.R.; Pande, S.V. Carnitine analogues and carnitine palmitoyltransferases (1990), Biochem. Soc. Trans., 18, 604-605.
[Gandour 1988] Gandour, R.D.; Colucci, W.J.; Stelly, T.C.; Brady, P.S.; Brady, L.J. Hemipalmitoylcarnitinium, a strong competitive inhibitor of purified hepatic carnitine palmitoyltransferase (1988), Arch. Biochem. Biophys., 267, 515-520.
[Kashfi 1991] Kashfi, K.; Cook, G.A. Malonyl-CoA inhibits proteolysis of carnitine palmitoyltransferase (1991), Biochem. Biophys. Res. Commun., 178, 600-605.
[Brindle 1985b] Brindle, N.P.J.; Zammit, V.A.; Pogson, C.I. Regulation of carnitine palmitoyltransferase activity by malonyl-CoA in mitochondria from sheep liver, a tissue with a low capacity for fatty acid synthesis (1985), Biochem. J., 232, 177-182.
[Brady 1987] Brady, P.S.; Dunker, A.K.; Brady, L.J. Characterization of hepatic carnitine palmitoyltransferase. Use of bromoacyl derivatives and antibodies (1987), Biochem. J., 241, 751-757.
[Cook 1984] Cook, G.A. Differences in the sensitivity of carnitine palmitoyltransferase to inhibition by malonyl-CoA are due to differences in Ki values (1984), J. Biol. Chem., 259, 12030-12033.
[Paulson 1984] Paulson, D.J.; Ward, K.M.; Shug, A.L. Malonyl CoA inhibition of carnitine palmityltransferase in rat heart mitochondria (1984), FEBS Lett., 176, 381-384.
[Pande 1986] Pande, S.V.; Murthy, M.S.R.; Noel, H. Differential effects of phosphatidylcholine and cardiolipin on carnitine palmitoyltransferase activity (1986), Biochim. Biophys. Acta, 877, 223-230.
[Saggerson 1982] Saggerson, E.D.; Carpenter, C.A. Sensitivity of brown-adipose-tissue carnitine palmitoyltransferase to inhibition by malonyl-CoA (1982), Biochem. J., 204, 373-375.
[Stephens 1983] Stephens, T.W.; Cook, G.A.; Harris, R.A. Effect of pH on malonyl-CoA inhibition of carnitine palmitoyltransferase I (1983), Biochem. J., 212, 521-524.
[McCormick 1983a] McCormick, K.; Notar-Francesco, V.J. Importance of albumin binding in the assay for carnitine palmitoyltransferase (1983), Biochem. J., 216, 495-498.
[McCormick 1983b] McCormick, K.; Notar-Francesco, V.J.; Sriwatanakul, K. Inhibition by acetyl-CoA of hepatic carnitine acyltransferase and fatty acid oxidation (1983), Biochem. J., 216, 499-502.
[Finocchiaro 1990] Finocchiaro, G.; Colombo, I.; DiDonato, S. Purification, characterization and partial amino acid sequences of carnitine palmitoyl-transferase from human liver (1990), FEBS Lett., 274, 163-166.
[Declercq 1987] Declercq, P.E.; Falck, J.R.; Kuwajima, M.; Tyminski, H.; Foster, D.W.; McGarry, J.D. Characterization of the mitochondrial carnitine palmitoyltransferase enzyme system. I. Use of inhibitors (1987), J. Biol. Chem., 262, 9812-9821.
[Woeltje 1990b] Woeltje, K.F.; Esser, V.; Weis, B.C.; Cox, W.F.; Schroeder, J.G.; Liao, S.L.; Foster, D.W.; McGarry, J.D. Inter-tissue and inter-species characteristics of the mitochondrial carnitine palmitoyltransferase enzyme system (1990), J. Biol. Chem., 265, 10714-10719.
[Lund 1987] Lund, H. Carnitine palmitoyltransferase: characterization of a labile detergent-extracted malonyl-CoA-sensitive enzyme from rat liver mitochondria (1987), Biochim. Biophys. Acta, 918, 67-75.
[Woldegiorgis 1985] Woldegiorgis, G.; Bremer, J.; Shrago, E. Substrate inhibition of carnitine palmitoyltransferase by palmitoyl-CoA and activation by phospholipids and proteins (1985), Biochim. Biophys. Acta, 837, 135-140.
[Weis 1994] Weis, B.C.; Cowan, A.T.; Brown, N.; Foster, D.W.; McGarry, J.D. Use of a selective inhibitor of liver carnitine palmitoyltransferase I (CPT I) allows quantification of its contribution to total CPT I activity in rat heart. Evidence that the dominant cardiac CPT I isoform is identical to the skeletal muscle enzyme (1994), J. Biol. Chem., 269, 26443-26448.
[Kashfi 1994] Kashfi, K.; Mynatt, R.L.; Cook, G.A. Hepatic carnitine palmitoyltransferase-I has two independent inhibitory binding sites for regulation of fatty acid oxidation (1994), Biochim. Biophys. Acta, 1212, 245-252.
[Singh 1995] Singh, H.; Poulos, A. Substrate specificity of rat liver mitochondrial carnitine palmitoyl transferase I: evidence against alpha-oxidation of phytanic acid in rat liver mitochondria (1995), FEBS Lett., 359, 179-183.
[Zhu 1997] Zhu, H.; Shi, J.; Cregg, J.M.; Woldegiorgis, G. Reconstitution of highly expressed human heart muscle carnitine palmitoyltransferase I (1997), Biochem. Biophys. Res. Commun., 239, 498-502.
[De Vries 1997] De Vries, Y.; Arvidson, D.N.; Waterham, H.R.; Cregg, J.M.; Woldegiorgis, G. Functional characterization of mitochondrial carnitine palmitoyltransferases I and II expressed in the yeast Pichia pastoris (1997), Biochemistry, 36, 5285-5292.
[Brown 1997] Brown, N.F.; Hill, J.K.; Esser, V.; Kirkland, J.L.; Corkey, B.E.; Foster, D.W.; McGarry, J.D. Mouse white adipocytes and 3T3-L1 cells display an anomalous pattern of carnitine palmitoyltransferase (CPT) I isoform expression during differentiation. Inter-tissue and inter-species expression of CPT I and CPT II enzymes (1997), Biochem. J., 327, 225-231.
[Schmidt 1998] Schmidt, I.; Herpin, P. Carnitine palmitoyltransferase I (CPT I) activity and its regulation by malonyl-CoA are modulated by age and cold exposure in skeletal muscle mitochondria from newborn pigs (1998), J. Nutr., 128, 886-893.
[Nic a'Bhaird 1998] Nic a'Bhaird, N.; Yankovskaya, V.; Ramsay, R.R. Active sites residues of beef liver carnitine octanoyltransferase (COT) and carnitine palmitoyltransferase (CPT-II) (1998), Biochem. J., 330, 1029-1036.
[Prip-Buus 1998] Prip-Buus, C.; Cohen, I.; Kohl, C.; Esser, V.; McGarry, J.D.; Girard, J. Topological and functional analysis of the rat liver carnitine palmitoyltransferase 1 expressed in Saccharomyces cerevisiae (1998), FEBS Lett., 429, 173-178.
[Hertel 1999] Hertel, K.; Gellerich, F.N.; Hein, W.; Zierz, S. Kinetic investigation of carnitine palmitoyltransferases in homogenates of human skeletal muscle using L-amino-carnitine and malonyl-CoA (1999), Adv. Exp. Med. Biol., 466, 87-93.
[Jackson 2000] Jackson, V.N.; Cameron, J.M.; Fraser, F.; Zammit, V.A.; Price, N.T. Use of six chimeric proteins to investigate the role of intramolecular interactions in determining the kinetics of carnitine palmitoyltransferase I isoforms (2000), J. Biol. Chem., 275, 19560-19566.
[Masterson 2000] Masterson, C.; Wood, C. Carnitine palmitoyltransferases in pea leaf chloroplasts: partial purification, location, and properties (2000), Can. J. Bot., 78, 328-335.
[Eaton 2001] Eaton, S.; Fukumoto, K.; Paladio Duran, N.; Pierro, A.; Spitz, L.; Quant, P.A.; Bartlett, K. Carnitine palmitoyl transferase I and the control of myocardial beta-oxidation flux (2001), Biochem. Soc. Trans., 29, 245-250.
[Nicot 2001] Nicot, C.; Hegardt, F.G.; Woldegiorgis, G.; Haro, D.; Marrero, P.F. Pig liver carnitine palmitoyltransferase I, with low Km for carnitine and high sensitivity to malonyl-CoA inhibition, is a natural chimera of rat liver and muscle enzymes (2001), Biochemistry, 40, 2260-2266.
[Colquhoun 2002] Colquhoun, A. Gamma-linolenic acid alters the composition of mitochondrial membrane subfractions, decreases outer mitochondrial membrane binding of hexokinase and alters carnitine palmitoyltransferase I properties in the Walker 256 rat tumour (2002), Biochim. Biophys. Acta, 1583, 74-84.
[Nicot 2002] Nicot, C.; Relat, J.; Woldegiorgis, G.; Haro, D.; Marrero, P.F. Pig liver carnitine palmitoyltransferase: chimera studies show that both the N- and C-terminal regions of the enzyme are important for the unusual high malonyl-CoA sensitivity (2002), J. Biol. Chem., 277, 10044-10049.
[McGarry 2000] McGarry, J.D.; Brown, N.F. Reconstitution of purified, active and malonyl-CoA-sensitive rat liver carnitine palmitoyltransferase I: relationship between membrane environment and malonyl-CoA sensitivity (2000), Biochem. J., 349, 179-187.
[Zhu 2003] Zhu, H.; Shi, J.; Treber, M.; Dai, J.; Arvidson, D.N.; Woldegiorgis, G. Substitution of glutamate-3, valine-19, leucine-23, and serine-24 with alanine in the N-terminal region of human heart muscle carnitine palmitoyltransferase I abolishes malonyl CoA inhibition and binding (2003), Arch. Biochem. Biophys., 413, 67-74.
[Price 2003] Price, N.T.; Jackson, V.N.; van der Leij, F.R.; Cameron, J.M.; Travers, M.T.; Bartelds, B.; Huijkman, N.C.; Zammit, V.A. Cloning and expression of the liver and muscle isoforms of ovine carnitine palmitoyltransferase 1: residues within the N-terminus of the muscle isoform influence the kinetic properties of the enzyme (2003), Biochem. J., 372, 871-879.
[Relat 2004] Relat, J.; Nicot, C.; Gacias, M.; Woldegiorgis, G.; Marrero, P.F.; Haro, D. Pig muscle carnitine palmitoyltransferase I (CPTI beta), with low Km for carnitine and low sensitivity to malonyl-CoA inhibition, has kinetic characteristics similar to those of the rat liver (CPTI alpha) enzyme (2004), Biochemistry, 43, 12686-12691.
[Napal 2003] Napal, L.; Dai, J.; Treber, M.; Haro, D.; Marrero, P.F.; Woldegiorgis, G. A single amino acid change (substitution of the conserved Glu-590 with alanine) in the C-terminal domain of rat liver carnitine palmitoyltransferase I increases its malonyl-CoA sensitivity close to that observed with the muscle isoform of the enzyme (2003), J. Biol. Chem., 278, 34084-34089.
[Morillas 2003] Morillas, M.; Gomez-Puertas, P.; Bentebibel, A.; Selles, E.; Casals, N.; Valencia, A.; Hegardt, F.G.; Asins, G.; Serra, D. Identification of conserved amino acid residues in rat liver carnitine palmitoyltransferase I critical for malonyl-CoA inhibition (2003), J. Biol. Chem., 278, 9058-9063.
[Kerner 2004] Kerner, J.; Distler, A.M.; Minkler, P.; Parland, W.; Peterman, S.M.; Hoppel, C.L. Phosphorylation of rat liver mitochondrial carnitine palmitoyltransferase-I: effect on the kinetic properties of the enzyme (2004), J. Biol. Chem., 279, 41104-41113.
[Bruce 2007] Bruce, C.R.; Brolin, C.; Turner, N.; Cleasby, M.E.; van der Leij, F.R.; Cooney, G.J.; Kraegen, E.W. Overexpression of carnitine palmitoyltransferase I in skeletal muscle in vivo increases fatty acid oxidation and reduces triacylglycerol esterification (2007), Am. J. Physiol. Endocrinol. Metab., 292, E1231-E1237.
[Bentebibel 2006] Bentebibel, A.; Sebastian, D.; Herrero, L.; Lopez-Vinas, E.; Serra, D.; Asins, G.; Gomez-Puertas, P.; Hegardt, F.G. Novel effect of C75 on carnitine palmitoyltransferase I activity and palmitate oxidation (2006), Biochemistry, 45, 4339-4350.
[Kuhajda 2007] Kuhajda, F.P.; Ronnett, G.V. Modulation of carnitine palmitoyltransferase-1 for the treatment of obesity (2007), Curr. Opin. Investig. Drugs, 8, 312-317.
[Liu 2005] Liu, H.; Zheng, G.; Treber, M.; Dai, J.; Woldegiorgis, G. Cysteine-scanning mutagenesis of muscle carnitine palmitoyltransferase I reveals a single cysteine residue (Cys-305) is important for catalysis (2005), J. Biol. Chem., 280, 4524-4531.
[Lopez-Vinas 2007] Lopez-Vinas, E.; Bentebibel, A.; Gurunathan, C.; Morillas, M.; de Arriaga, D.; Serra, D.; Asins, G.; Hegardt, F.G.; Gomez-Puertas, P. Definition by functional and structural analysis of two malonyl-CoA sites in carnitine palmitoyltransferase 1A (2007), J. Biol. Chem., 282, 18212-18224.
[Ratheiser 1991] Ratheiser, K.; Schneeweiss, B.; Waldhaeusl, W.; Fasching, P.; Korn, A Nowotny, P.; Rohac, M.; Wolf, H.P.O.: Inhibition by etomoxir of carnitine palmitoyltransferase I reduces hepatic glucose production and plasma lipids in non-insulin-dependent diabetes mellitus (1991), Metabolism, 40, 1185-1190.
[Wolfgang 2006] Wolfgang, M.J.; Kurama, T.; Dai, Y.; Suwa, A.; Asaumi, M.; Matsumoto, S.; Cha, S.H.; Shimokawa, T.; Lane, M.D. The brain-specific carnitine palmitoyltransferase-1c regulates energy homeostasis (2006), Proc. Natl. Acad. Sci. USA, 103, 7282-7287.
[Morash 2008] Morash, A.J.; Kajimura, M.; McClelland, G.B. Intertissue regulation of carnitine palmitoyltransferase I (CPTI): mitochondrial membrane properties and gene expression in rainbow trout (Oncorhynchus mykiss) (2008), Biochim. Biophys. Acta, 1778, 1382-1389.
[Okere 2007] Okere, I.C.; Chandler, M.P.; McElfresh, T.A.; Rennison, J.H.; Kung, T.A.; Hoit, B.D.; Ernsberger, P.; Young, M.E.; Stanley, W.C. Carnitine palmitoyl transferase-I inhibition is not associated with cardiac hypertrophy in rats fed a high-fat diet (2007), Clin. Exp. Pharmacol. Physiol., 34, 113-119.
[Sadana 2007] Sadana, P.; Zhang, Y.; Song, S.; Cook, G.A.; Elam, M.B.; Park, E.A. Regulation of carnitine palmitoyltransferase I (CPT-Ialpha) gene expression by the peroxisome proliferator activated receptor gamma coactivator (PGC-1) isoforms (2007), Mol. Cell. Endocrinol., 267, 6-16.
[Yamazaki 2008] Yamazaki, N.; Matsuo, T.; Kurata, M.; Suzuki, M.; Fujiwaki, T.; Yamaguchi, S.; Terada, H.; Shinohara, Y. Substitutions of three amino acids in human heart/muscle type carnitine palmitoyltransferase I caused by single nucleotide polymorphisms (2008), Biochem. Genet., 46, 54-63.
[Akkaoui 2009] Akkaoui, M.; Cohen, I.; Esnous, C.; Lenoir, V.; Sournac, M.; Girard, J.; Prip-Buus, C. Modulation of the hepatic malonyl-CoA-carnitine palmitoyltransferase 1A partnership creates a metabolic switch allowing oxidation of de novo fatty acids (2009), Biochem. J., 420, 429-438.
[Lavarias 2009] Lavarias, S.; Pasquevich, M.Y.; Dreon, M.S.; Heras, H. Partial characterization of a malonyl-CoA-sensitive carnitine O-palmitoyltransferase I from Macrobrachium borellii (Crustacea: Palaemonidae) (2009), Comp. Biochem. Physiol. B, 152, 364-369.
[Morash 2009] Morash, A.J.; Bureau, D.P.; McClelland, G.B. Effects of dietary fatty acid composition on the regulation of carnitine palmitoyltransferase (CPT) I in rainbow trout (Oncorhynchus mykiss) (2009), Comp. Biochem. Physiol. B, 152, 85-93.
[Relat 2009] Relat, J.; Pujol-Vidal, M.; Haro, D.; Marrero, P.F. A characteristic Glu17 residue of pig carnitine palmitoyltransferase 1 is responsible for the low Km for carnitine and the low sensitivity to malonyl-CoA inhibition of the enzyme (2009), FEBS J., 276, 210-218.
[Zammit 2008] Zammit, V. Carnitine palmitoyltransferase 1: central to cell function (2008), IUBMB Life, 60, 347-354.
[Price 2010] Price, N.T.; Jackson, V.N.; Muller, J.; Moffat, K.; Borthwick, K.L.; Orton, T.; Zammit, V.A. Alternative exon usage in the single carnitine palmitoyltransferase 1 (CPT 1) gene of drosophila generates functional diversity in the kinetic properties of the enzyme. Differential expression of alternatively spliced variants in drosophila tissues (2010), J. Biol. Chem., 285, 7857-7865.
[Xi 2008] Xi, L.; Brown, K.; Woodworth, J.; Shim, K.; Johnson, B.; Odle, J. Maternal dietary L-carnitine supplementation influences fetal carnitine status and stimulates carnitine palmitoyltransferase and pyruvate dehydrogenase complex activities in swine (2008), J. Nutr., 138, 2356-2362.
[Sharma 2010] Sharma, V.; Abraham, T.; So, A.; Allard, M.; McNeill, J. Functional effects of protein kinases and peroxynitrite on cardiac carnitine palmitoyltransferase-1 in isolated mitochondria (2010), Mol. Cell. Biochem., 337, 223-237.
[Lin 2010] Lin, X.; Shim, K.; Odle, J. Carnitine palmitoyltransferase I control of acetogenesis, the major pathway of fatty acid {beta}-oxidation in liver of neonatal swine (2010), Am. J. Physiol. Regul. Integr. Comp. Physiol., 298, R1435-R1443.
[Setoyama 2013] Setoyama, D.; Fujimura, Y.; Miura, D. Metabolomics reveals that carnitine palmitoyltransferase-1 is a novel target for oxidative inactivation in human cells (2013), Genes Cells, 18, 1107-1119.
[Zheng 2013] Zheng, J.; Luo, Z.; Zhu, Q.; Chen, Q.; Gong, Y. Molecular characterization, Tissue distribution and kinetic analysis of carnitine palmitoyltransferase I in juvenile yellow catfish Pelteobagrus fulvidraco (2013), Genomics, 101, 195-203.
[Jernberg 2017] Jernberg, J.N.; Bowman, C.E.; Wolfgang, M.J.; Scafidi, S. Developmental regulation and localization of carnitine palmitoyltransferases (CPTs) in rat brain (2017), J. Neurochem., 142, 407-419 .
[Motlagh 2016] Motlagh, L.; Golbik, R.; Sippl, W.; Zierz, S. Stabilization of the thermolabile variant S113L of carnitine palmitoyltransferase II (2016), Neurol. Genet., 2, e53 .
[Yao 2018] Yao, C.H.; Liu, G.Y.; Wang, R.; Moon, S.H.; Gross, R.W.; Patti, G.J. Identifying off-target effects of etomoxir reveals that carnitine palmitoyltransferase I is essential for cancer cell proliferation independent of beta-oxidation (2018), PLoS Biol., 16, e2003782 .